CNTROB (Homo sapiens): relations recorded in PhosphoSitePlus

CNTROB has its phosphorylation controlled by NEK2 [PMID 23291182].